Regulated entity: AE/b7 integrin
Type: complex
Organism: Homo sapiens
Identifier: SIGNOR-C186
Members: ITGB7, ITGAE

Curated causal relations that act on it:
ECM (stimulus) up-regulates AE/b7 integrin (complex).
  Evidence (PMID 30889378; Homo sapiens): Upon binding to the extracellular matrix (ECM), the integrins organize the cytoskeleton and activate intracellular signaling, regulating complex cellular behaviors, including survival, proliferation, migration, and various cell fate transitions

CDH1 (Cadherin-1) up-regulates AE/b7 integrin (complex) by binding.
  Evidence (PMID 7969453; Homo sapiens, T-lymphocyte): Here we show that heterotypic adhesive interactions between epithelial cells and intraepithelial lymphocytes in vitro are mediated by e-cadherin and the alpha e beta 7 integrin.

Kindlin (protein family: FERMT3, FERMT2, FERMT1) up-regulates the activity of AE/b7 integrin (complex) by binding.
  Evidence (PMID 29544897; Homo sapiens): Kindlins bind with β-integrin cytoplasmic tails and execute broad biological functions including directed cell migration, proliferation, differentiation and survival.

TLN1 (Talin-1) up-regulates the activity of AE/b7 integrin (complex) by binding.
  Evidence (PMID 19118207; Mus musculus, blood platelet): Over the past 10 years, the binding of talin to the cytoplasmic tail of integrin-β subunits has been established to have a key role in integrin activation. Binding of the phosphotyrosinebinding (PTB)-domain-like subdomain of the protein 4.1, ezrin, radixin, moesin (FERM) domain of talin to the conserved WxxxNP(I/L)Y motif of the β-integrin tail permits additional weaker interactions between talin and the membrane-proximal region of the tail that trigger integrin activation, probably through the disruption of inhibitory interactions between α- and β-subunit cytoplasmic tails.

DOK1 (Docking protein 1) down-regulates the activity of AE/b7 integrin (complex) by binding.
  Evidence (PMID 19118207; Homo sapiens): Integrins also bind to many PTBdomain-containing proteins (Calderwood et al., 2003) – including Dok1 and integrincytoplasmic-domain-associated protein 1 (ICAP1) – and these can compete with talin for binding to integrin and so can impair activation

ITGB1BP1 (Integrin beta-1-binding protein 1) down-regulates the activity of AE/b7 integrin (complex) by binding.
  Evidence (PMID 19118207; Homo sapiens): Integrins also bind to many PTBdomain-containing proteins (Calderwood et al., 2003) – including Dok1 and integrincytoplasmic-domain-associated protein 1 (ICAP1) – and these can compete with talin for binding to integrin and so can impair activation

ITGAE (Integrin alpha-E) is a component of AE/b7 integrin (complex).
  Evidence (PMID 16988024): Integrins are one of the major families of cell adhesion receptors (Humphries, 2000; Hynes, 2002). All integrins are non-covalently-linked, heterodimeric molecules containing an α and a β subunit. Both subunits are type I transmembrane proteins, containing large extracellular domains and mostly short cytoplasmic domains (Springer and Wang, 2004; Arnaout et al., 2005). Mammalian genomes contain 18 α subunit and 8 β subunit genes, and to date 24 different α,β combinations have been identified at the protein level. Although some subunits only appear in a single heterodimer, twelve integrins contain the β1 subunit, and five contain αV.

ITGB7 (Integrin beta-7) is a component of AE/b7 integrin (complex).
  Evidence (PMID 16988024): Integrins are one of the major families of cell adhesion receptors (Humphries, 2000; Hynes, 2002). All integrins are non-covalently-linked, heterodimeric molecules containing an α and a β subunit. Both subunits are type I transmembrane proteins, containing large extracellular domains and mostly short cytoplasmic domains (Springer and Wang, 2004; Arnaout et al., 2005). Mammalian genomes contain 18 α subunit and 8 β subunit genes, and to date 24 different α,β combinations have been identified at the protein level. Although some subunits only appear in a single heterodimer, twelve integrins contain the β1 subunit, and five contain αV.